Complex: Integrin alpha10-beta1 complex
Organism: Mus musculus
Complex Portal accession: CPX-3124
Also called: alpha-10/beta-1 integrin complex; α10β1 integrin complex
Assembly: Heterodimer

Cell adhesion, bi-directional signaling receptor which functions as a link between the extra-cellular matrix and the cytoskeleton. Receptor for collagen.

Properties: Heterodimer of an alpha and a beta subunit. The alpha subunit is composed of an heavy and a light chain linked by a disulfide bond. The ligand-binding site forms in a region at the intersection of the integrin alpha-chain beta-propeller and the betaI domain, with the alpha chain being central in determining ligand specificity.

Gene Ontology: integrin-mediated signaling pathway (GO:0007229); cell-matrix adhesion (GO:0007160); transmembrane signaling receptor activity (GO:0004888)

Components:
Itgb1 (Integrin beta-1, UniProt P09055), 1 copy
Itga10 (UniProt Q14BL5), 1 copy

Evidence: biological system reconstruction evidence based on orthology evidence used in manual assertion (ECO:0005544)
References: PMID 19693543, PMID 12297042